rno-let-7d-3p
Rattus norvegicus, miRTarBase

Content: experimentally tested microRNA to target interactions; genes are those of the organism named

Repressed targets with strong evidence (1):
- Hmga2 (high mobility group AT-hook 2): qRT-PCR, Western blot; PMID 27693697
